Type: microRNA
Organism: Homo sapiens

Curated causal relations that act on it:
MECP2 (Methyl-CpG-binding protein 2) increases the expression of [this microRNA] by post transcriptional regulation.
  Evidence (PMID 24708856; Homo sapiens): We found overexpression of miR-155 led to increase in cJUN, FOS and TRIB2, and decrease in MEIS1, GFI1, cMYC and JARID2.

Regulated entity: miR-199a
Identifier: URS0000759977_9606